# TTYH2
Organism: Homo sapiens

Complexes listed under this subunit:
1. TTYH2 x2 [PDB; PDB:9g6x, PDB:7p54, PDB:7p5m, PDB:9g71]